Activation, FOXO leads to Increase, Lipid degradation
Key event relationship 3590, AOP-Wiki
Upstream event: Activation, FOXO
Downstream event: Increase, Lipid degradation

Part of:
- DBDPE-induced DNA damage increase in liver leading to Non-alcoholic fatty liver disease via liver steatosis and inhibition of regeneration (AOP 591)